PMID:19644500LN
Organism: Mus musculus
Type: Gene Ontology causal activity model
Gene products: Cdkn2a, E2f4, Ercc1, Rbl2, Tfdp1, Xpc

Activities in causal order:
1. activity of Cdkn2a [PMID 19644500]
   directly negatively regulates (-) step 5 (E2f4 RNA polymerase II cis-regulatory region sequence-specific DNA binding) [PMID 19644500]; step 3 (Rbl2 RNA polymerase II cis-regulatory region sequence-specific DNA binding) [PMID 19644500]
   is causally upstream of or within, negative effect (-) step 2 (E2f4 DNA-binding transcription factor activity) [PMID 19644500]
   is causally upstream of or within, positive effect (+) step 4 (positive regulation of gene expression) [PMID 19644500]
2. DNA-binding transcription factor activity, enabled by E2f4 [PMID 19644500]
   part of: regulation of transcription by RNA polymerase II (part of UV-damage excision repair; input Xpc) [PMID 19644500]; regulation of transcription by RNA polymerase II (part of UV-damage excision repair; input Ercc1) [PMID 19644500]
3. RNA polymerase II cis-regulatory region sequence-specific DNA binding, enabled by Rbl2 [PMID 19644500]
   part of: regulation of transcription by RNA polymerase II (part of UV-damage excision repair; input Xpc) [PMID 19644500]
4. positive regulation of gene expression
   input: Xpc [PMID 19644500]
   is causally upstream of, positive effect (+) step 10 (Xpc activity) [PMID 19644500]
5. RNA polymerase II cis-regulatory region sequence-specific DNA binding, enabled by E2f4 [PMID 19644500]
   part of: regulation of transcription by RNA polymerase II (part of UV-damage excision repair; input Xpc) [PMID 19644500]
6. activity of Cdkn2a [PMID 19644500]
   directly negatively regulates (-) step 8 (E2f4 transcription factor binding) [PMID 19644500]; step 7 (Tfdp1 transcription factor binding) [PMID 19644500]
7. transcription factor binding, enabled by Tfdp1 [PMID 19644500]
   input: E2f4 [PMID 19644500]
8. transcription factor binding, enabled by E2f4 [PMID 19644500]
   input: Tfdp1 [PMID 19644500]
9. UV-damage excision repair
   is causally upstream of, positive effect (+) step 10 (Xpc activity) [PMID 19644500]
10. activity of Xpc [PMID 19644500]
   occurs in: nucleus [PMID 19644500]
   part of: nucleotide-excision repair [PMID 19644500]; UV-damage excision repair [PMID 19644500]